Pathway figure: Comparison of the TCA cycle in five metabolic pathway databases
Paper: Critical assessment of human metabolic pathway databases: a stepping stone for future integration. Miranda D Stobbe, et al. BMC Syst Biol. 2011;5:165-165. PMC3271347, F2

Caption: Comparison of the TCA cycle in five metabolic pathway databases. Map illustrating the (lack of) consensus for the TCA cycle. Metabolites are represented by rectangles, genes by rounded rectangles, and EC numbers by parallelograms. Color indicates how many of the five databases agree on a specific entity (gene, EC number, reaction). We first matched reactions based on their metabolites. Genes and EC numbers were matched within matching reactions. Color of an arrow indicates the number of databases that agree upon an entire reaction, i.e., all its metabolites (except H+ which was matched separately). 'x' denotes a missing EC number. Areas labeled A-D highlight the reactions that are discussed in the running text as examples of differences caused by a disagreement on pathway definition.
